ATG14 (Homo sapiens): relations recorded in PhosphoSitePlus

ATG14 has its phosphorylation controlled by ULK1 [PMID 19369195, 21983960, 22617229, 27251275, 34654847, 35670018 and 2 more].
ATG14 has its state changed by ULK1 [PMID 19369195, 20921139, 21983960, 22617229, 23685627, 27251275 and 4 more].